FFAR1: pathway-derived functional interactions
Reactome functional interaction network. Organism: Homo sapiens.

FFAR1 acts on [activation] GCG, GIP.
FFAR1 is acted on by [catalysis, shared input] CYSLTR1, CYSLTR2.
FFAR1 is acted on by [expression control] RAD21.
FFAR1 is functionally linked, without direction, to [same complex, same reaction, shared input] GNB1.
FFAR1 is functionally linked, without direction, to [same complex, shared input] GNA11, GNA14, GNA15, GNAQ, GNG2.
FFAR1 is functionally linked, without direction, to [same reaction] FFAR4, GNAT3, GNB3, GNG13, GPR119, GRP, LEP.